MNXR160575: Phosphatidylglycerol phosphate synthetase (16:1(9Z)/16:0) chloroplast

Reaction: CDP-1,2-diacyl-sn-glycerol(16:1(9Z)/16:0) + sn-glycerol 3-phosphate = Phosphatidylglycerophosphate(16:1(9Z)/16:0) + CMP
Not balanced or not checked.

The same reaction in each source database:
- BiGG PGPS_HDE_PALM_h (Phosphatidylglycerol phosphate synthetase (16:1(9Z)/16:0) chloroplast): CMP C9H12N3O8P + H+ + Phosphatidylglycerophosphate(16:1(9Z)/16:0) = Glycerol 3-phosphate + CDP-1,2-diacyl-sn-glycerol(16:1(9Z)/16:0)
